Hcfc1 (MGI:MGI:105942)
Organism: Mus musculus
Type: Gene Ontology causal activity model

Annotated activities:
- Hcfc1 has RNA polymerase II cis-regulatory region sequence-specific DNA binding; input Shh; occurs in brain [direct assay: PMID 18836447]
- Hcfc1 acts causally upstream of or within blastocyst hatching [mutant phenotype: PMID 27869233]